Organism: Homo sapiens
Source: CellChatDB v2

Ligand -> receptor pairs (+ joins subunits):
1. MDK -> SDC1 (secreted signaling; PMID 28356350)
2. MDK -> SDC2 (secreted signaling; PMID 28356350)
3. MDK -> SDC4 (secreted signaling; PMID 28356350)
4. MDK -> PTPRZ1 (secreted signaling; PMID 28356350)
5. MDK -> ITGA4+ITGB1 (secreted signaling; PMID 28356350)
6. MDK -> ITGA6+ITGB1 (secreted signaling; PMID 28356350)
7. MDK -> LRP1 (secreted signaling; PMID 28356350)
8. MDK -> NCL (secreted signaling; PMID 28356350)
9. MDK -> ALK (secreted signaling; PMID 19459784)

Ligand-side genes: MDK (Midkine)
Receptor genes: ALK (ALK tyrosine kinase receptor); ITGA4 (Integrin alpha-4); ITGA6 (Integrin alpha-6); ITGB1 (Integrin beta-1); LRP1 (Prolow-density lipoprotein receptor-related protein 1); NCL; PTPRZ1 (Receptor-type tyrosine-protein phosphatase zeta); SDC1 (Syndecan-1); SDC2 (Syndecan-2); SDC4 (Syndecan-4)

Signalling family: MK signalling